Left side:
- cyclo[(Z)-alpha,beta-didehydrophenylalanyl-L-leucyl] [cyclo(dehydrophenylalanyl-L-leucyl)]: CHEBI:71618; formula C15H18N2O2, charge 0; SMILES CC(C)C[C@@H]1NC(=O)/C(=C/c2ccccc2)NC1=O
- O2 [dioxygen]: CHEBI:15379; formula O2, charge 0; SMILES O=O
Right side:
- albonoursin: CHEBI:71609; formula C15H16N2O2, charge 0; SMILES CC(C)/C=c1\[nH]c(=O)/c(=C/c2ccccc2)[nH]c1=O
- H2O2 [hydrogen peroxide]: CHEBI:16240; formula H2O2, charge 0; SMILES OO
Reaction SMILES (left to right): CC(C)C[C@@H]1NC(=O)/C(=C/C2=CC=CC=C2)NC1=O.O=O>>CC(C)/C=C1\NC(=O)/C(=C/C2=CC=CC=C2)NC1=O.[H]OO[H]
Status: approved, chemically balanced.

Literature: PMID:11248691, PMID:12498889

These participants make up RHEA:35539: cyclo[(Z)-alpha,beta-didehydrophenylalanyl-L-leucyl] + O2 = albonoursin + H2O2
Cross-references: MetaCyc RXN-14309; KEGG R10328
Comment: RHEA:35539 part of RHEA:35531
